Acta1 (MGI:MGI:87902)
Organism: Mus musculus
Type: Gene Ontology causal activity model

Annotated activities:
- Acta1 has protein binding; input Gipc1 [physical interaction: PMID 15975910]
Other statements:
- Acta1 (part of protein-containing complex) [sequence orthology: PMID 18468998]